A compound

Properties
  Formula: C9H10O3
  Exact mass: 166.0630
  Mol weight: 166.17

This compound is 4-Hydroxyhydratropate.
KEGG compound C03080

Cross-references
  PubChem: 5978
  ChEBI: 1868
  J-GLOBAL: J298.536E
